Cxcr3 (MGI:MGI:1277207)
Organism: Mus musculus
Type: Gene Ontology causal activity model

Other statements:
- Cxcr3 (located in cell surface) [direct assay: PMID 23620790]
- Cxcr3 (located in external side of plasma membrane (part of spleen; part of T cell)) [direct assay: PMID 19008373]